Automatic matches of the figure's words to Homo sapiens gene names (unchecked): ITGA5, ITGB1, DECR1, WDTC1, FDX1, DNAH8, PSEN2, TFF1, TAS2R64P, PC, ATP8A2, PAEP, PREP, PTPN22, PHB1

Caption: Schematic representation of Polyhydroxybutyrate (PHB) synthesis pathway in cyanobacteria. PS I photosystem I, PS II photosystem II, PQ plastoquinone, Cytb6f cytochrome b6f, Cyt oxidase cytochrome oxidase, PC plastocyanin, FDX ferredoxin, FNR Fdx:NADP reductase, NADP nicotinamide adenine dinucleotide phosphate, NADPH nicotinamide adenine dinucleotide phosphate hydrogen, ADP adenosine diphosphate, Pi inorganic phosphate, ATP adenosine triphosphate, RUBP ribulose 1,5-bisphosphate, RuBisCO ribulose 1,5-bisphosphate carboxylase/oxygenase, PGA phosphoglyceric acid, PEP phosphoenol pyruvate, NAD nicotinamide adenine dinucleotide, PhaA β-ketothiolase, PhaB AcetoacetylCoA reductase, PhaC/PhaE PHA synthase
Paper: Evolutionary adaptations of cyanobacterial polyhydroxybutyrate (PHB) biosynthesis and metabolic pathways in Spirulina, Arthrospira, and Limnospira spp. Fayaazuddin Thajuddin, et al. Sci Rep. 2025;15(NA). PMC12238407, F6
Pathway figure: Polyhydroxybutyrate (PHB) synthesis pathway in cyanobacteria
